Possible Homo sapiens genes, matched automatically to the figure's text: EGFR, CDKN2A, MDM2, FGF2, CTNNB1, CD44, IFNG, HPD

Caption: Mechanisms related to gastric cancer hyperprogression. In patients with gastric cancer, specific genetic backgrounds (such as MDM2/4 amplification, positive EGFR mutation, or CDKN2A/B deletion) may trigger an increase in local IFN‐γ levels in the tumor through ICIs, thereby abnormally activating theJAK–STAT‐MDM2‐p53 and FGF2‐Wnt/β‐catenin signaling axes. This cascade reaction can inhibit the activity of the PI3K‐AKT pathway, ultimately inducing an immunosuppressive tumor microenvironment (“cold tumor”) and promoting the occurrence of HPD. Furthermore, clinical high‐risk factors (age > 65 years, previous radiotherapy history, EBV infection) can also lead to the immunosuppressive microenvironment after ICIs treatment. Its characteristics include the expansion of regulatory T cells (Treg) and M2‐type tumor‐associated macrophages (TAMs), accompanied by increased secretion of pro‐inflammatory factors such as IL‐6, IL‐10, and TGF‐β. This chronic inflammatory state drives the acceleration of tumor cell proliferation through the STAT3/NF‐κB pathway, significantly increasing the risk of HPD
Paper: The Black Hole of Immune Checkpoint Blocking Therapy for Gastric Cancer: Hyperprogressive Disease. Zhuan‐Fang Wang, et al. Cancer Sci. 2025 Oct;116(10). PMC12485826, F2
Pathway figure: Mechanisms related to gastric cancer hyperprogression
